Ras signaling
Organism: Homo sapiens. WikiPathways WP4223.
Classified as: growth factor signaling pathway; Ras superfamily mediated signaling pathway

Ras proteins are small GTPases and are involved in transmitting signals within cells. In this way, Ras signaling controls many downstream processes, including cell proliferation, survival, growth, migration and differentiation. 

Ras proteins exists in two states, inactive while bound to GDP and active while bound to GTP. The exchange of GTP for GDP on RAS proteins is regulated by guanine nucleotide exchange factors (GEFs) and GTPase-activating proteins (GAPs). Activated RAS regulates cellular functions through a set of effector molecules, including Raf, phosphatidylinositol 3-kinase (PI3K) and Ral guanine nucleotide-dissociation stimulator (RALGDS).

Mutations in Ras genes can lead to the production of permanently activated Ras proteins. Because these signals result in cell growth and division, overactive Ras signaling can ultimately lead to cancer. The 3 Ras genes in humans (HRas, KRas, and NRas) are the most common oncogenes in human cancer; mutations that permanently activate Ras are found in 20% to 25% of all human tumors and up to 90% in certain types of cancer. Protein phosphorylation sites were added based on information from PhosphoSitePlus (R), www.phosphosite.org.

Proteins on this pathway have targeted assays available via the CPTAC Assay Portal.

Steps of the pathway (the order is not curated; it follows the arrows of the diagram):
1. Growth Factors binds (CSF1R, EGFR, EPHA2, FGFR1, FGFR3, FGFR2, FGFR4, FLT1, FLT3, FLT4, IGF1R, INSR, KDR, KIT, MET, NGFR, NTRK1, NTRK2, PDGFRA, PDGFRB, TEK)
2. (CSF1R, EGFR, EPHA2, FGFR1, FGFR3, FGFR2, FGFR4, FLT1, FLT3, FLT4, IGF1R, INSR, KDR, KIT, MET, NGFR, NTRK1, NTRK2, PDGFRA, PDGFRB, TEK) is converted to (GRB2, SHC1 {P at Tyr427}, SHC2, SHC3, SHC4, GAB1, GAB2, PTPN11 {P at Tyr62})
3. (CSF1R, EGFR, EPHA2, FGFR1, FGFR3, FGFR2, FGFR4, FLT1, FLT3, FLT4, IGF1R, INSR, KDR, KIT, MET, NGFR, NTRK1, NTRK2, PDGFRA, PDGFRB, TEK) leads to (PLCG1 {P at Tyr783}, PLCG2 (LOC105369213)) (dashed line)
4. (GRB2, SHC1 {P at Tyr427}, SHC2, SHC3, SHC4, GAB1, GAB2, PTPN11 {P at Tyr62}) is converted to (SOS1, SOS2)
5. (PLCG1 {P at Tyr783}, PLCG2 (LOC105369213)) leads to IP3
6. (PLCG1 {P at Tyr783}, PLCG2 (LOC105369213)) leads to DAG
7. IP3 leads to Ca²⁺ (dashed line)
8. DAG leads to (RASGRP1, RASGRP2, RASGRP3, RASGRP4) (dashed line)
9. Ca²⁺ leads to Ca²⁺ (catalysed by (GRIN1, GRIN2A, GRIN2B))
10. Ca²⁺ leads to (CALM1, CALM2, CALM3, CALML3, CALML4, CALML5, CALML6)
11. (CALM1, CALM2, CALM3, CALML3, CALML4, CALML5, CALML6) leads to (RASGRF1 {P at Ser927}, RASGRF2)
12. HTR7 leads to Ca²⁺ (dashed line)
13. HTR7 leads to cAMP (dashed line)
14. HTR7 leads to (GNB5, GNB1, GNB2, GNB3, GNG3, GNG4, GNG5, GNG7, GNG10, GNG11, GNGT1, GNGT2, GNG13, GNG2, GNG12, GNB4, GNG8)
15. cAMP leads to PRKACA:PRKACB:PRKACG complex
16. PRKACA:PRKACB:PRKACG complex leads to (RASGRF1 {P at Ser927}, RASGRF2)
17. (GNB5, GNB1, GNB2, GNB3, GNG3, GNG4, GNG5, GNG7, GNG10, GNG11, GNGT1, GNGT2, GNG13, GNG2, GNG12, GNB4, GNG8) leads to (RASGRF1 {P at Ser927}, RASGRF2)
18. ZAP70 leads to LAT
19. LAT leads to (PLCG1 {P at Tyr783}, PLCG2 (LOC105369213))
20. MAPK3 {P at Tyr204, P at Thr202} leads to (ETS1, ETS2, ELK1 {P at Ser383, P at Ser389})
21. MAPK3 {P at Tyr204, P at Thr202} leads to (PLA2G4B, PLA2G16 (PLAAT3), PLA2G4E, PLA2G4F, PLA2G2D, PLA2G4D, PLA2G2E, PLA2G2C, PLA2G3, PLA1A, PLA2G1B, PLA2G2A, PLA2G4A, PLA2G5, PLA2G2F, PLA2G12A, PLA2G6, PLA2G10, PLA2G12B, PLA2G4C, JMJD7-PLA2G4B)
22. (ETS1, ETS2, ELK1 {P at Ser383, P at Ser389}) leads to Gene expression (dashed line)
23. CDC42 leads to (MAPK8, MAPK9, MAPK10)
24. (MAPK8, MAPK9, MAPK10) leads to Gene expression (dashed line)
25. Active (RRAS, RRAS2, MRAS, HRAS, KRAS, NRAS, GTP) leads to Inactive (GDP, RRAS, RRAS2, MRAS, HRAS, KRAS, NRAS) (catalysed by (NF1, RASA4B, RASA4, RASA3, RASA1, RASA2, RASAL3, RASAL1, SYNGAP1, RASAL2); dashed line)
26. Active (RRAS, RRAS2, MRAS, HRAS, KRAS, NRAS, GTP) inhibits BRAP
27. Active (RRAS, RRAS2, MRAS, HRAS, KRAS, NRAS, GTP) leads to RGL1 (PMID 10712923)
28. Active (RRAS, RRAS2, MRAS, HRAS, KRAS, NRAS, GTP) inhibits RAPGEF5
29. Active (RRAS, RRAS2, MRAS, HRAS, KRAS, NRAS, GTP) leads to RIN1
30. Active (RRAS, RRAS2, MRAS, HRAS, KRAS, NRAS, GTP) leads to PLCE1
31. Active (RRAS, RRAS2, MRAS, HRAS, KRAS, NRAS, GTP) leads to RALBP1
32. Active (RRAS, RRAS2, MRAS, HRAS, KRAS, NRAS, GTP) leads to PIK3CA:PIK3CB:PIK3CD:PIK3R1:PIK3R2:PIK3R3 complex
33. Active (RRAS, RRAS2, MRAS, HRAS, KRAS, NRAS, GTP) leads to RAF1 (promoted by SHOC2)
34. Active (RRAS, RRAS2, MRAS, HRAS, KRAS, NRAS, GTP) is converted to TIAM1
35. Active (RRAS, RRAS2, MRAS, HRAS, KRAS, NRAS, GTP) is converted to RASSF5
36. Active (RRAS, RRAS2, MRAS, HRAS, KRAS, NRAS, GTP) is converted to RASSF1
37. Active (RRAS, RRAS2, MRAS, HRAS, KRAS, NRAS, GTP) leads to AFDN
38. Inactive (GDP, RRAS, RRAS2, MRAS, HRAS, KRAS, NRAS) leads to Active (RRAS, RRAS2, MRAS, HRAS, KRAS, NRAS, GTP) (catalysed by (SOS1, SOS2), (RASGRP1, RASGRP2, RASGRP3, RASGRP4), (RASGRF1 {P at Ser927}, RASGRF2); dashed line)
39. BRAP inhibits (KSR1, KSR2)
40. RGL1 leads to (RALA, RALB)
41. (RALA, RALB) leads to RALBP1
42. (RALA, RALB) leads to EXOC2
43. (RALA, RALB) leads to (PLD1, PLD2)
44. (RALA, RALB) leads to (MAPK8, MAPK9, MAPK10)
45. RALBP1 leads to (RAC1, RAC2, RAC3, CDC42)
46. EXOC2 leads to TTBK1
47. TTBK1 leads to REL
48. REL leads to Gene expression
49. (PLD1, PLD2) leads to Endocytosis (dashed line)
50. RAPGEF5 leads to (RAP1A, RAP1B)
51. RIN1 leads to (RAB5A, RAB5B, RAB5C)
52. RIN1 leads to (ABL1 {P at Tyr393}, ABL2 {P at Tyr261})
53. (RAB5A, RAB5B, RAB5C) leads to Endocytosis (dashed line)
54. (ABL1 {P at Tyr393}, ABL2 {P at Tyr261}) leads to Cytoskeletal remodeling (dashed line)
55. PLCE1 leads to IP3
56. PLCE1 leads to DAG
57. DAG leads to (PRKCA, PRKCB, PRKCG)
58. RALBP1 leads to ARF6
59. ARF6 leads to RAC1
60. RAC1 leads to Cell spreading and migration (dashed line)
61. PIK3CA:PIK3CB:PIK3CD:PIK3R1:PIK3R2:PIK3R3 complex leads to (RAC1, RAC2, RAC3)
62. PIK3CA:PIK3CB:PIK3CD:PIK3R1:PIK3R2:PIK3R3 complex leads to PIP3
63. (RAC1, RAC2, RAC3) leads to (PAK4 {P at Ser474}, BUB1B-PAK6, PAK1 {P at Ser199, P at Ser204, P at Thr423, P at Ser144}, PAK2, PAK3, PAK6 (BUB1B-PAK6), PAK5 {P at Ser573})
64. (RAC1, RAC2, RAC3) leads to RHOA
65. (PAK4 {P at Ser474}, BUB1B-PAK6, PAK1 {P at Ser199, P at Ser204, P at Thr423, P at Ser144}, PAK2, PAK3, PAK6 (BUB1B-PAK6), PAK5 {P at Ser573}) leads to Cytoskeleton organization Cell motility (dashed line)
66. RHOA leads to Cytoskeleton organization Cell motility (dashed line)
67. PIP3 leads to TIAM1
68. PIP3 leads to (AKT1, AKT2, AKT3)
69. TIAM1 is converted to (RAC1, RAC2, RAC3)
70. (AKT1, AKT2, AKT3) inhibits FOXO4 {P at Ser197, P at Ser262, P at Thr32}
71. (AKT1, AKT2, AKT3) inhibits BAD {P at Ser99}
72. (AKT1, AKT2, AKT3) leads to CHUK {P at Thr23}:IKBKB {P at Ser177, P at Ser258, P at Ser181}:IKBKG complex
73. FOXO4 {P at Ser197, P at Ser262, P at Thr32} leads to FASLG
74. FASLG leads to Cell survival, growth, migration Cell cycle progression Transcription (dashed line)
75. BAD {P at Ser99} inhibits BCL2L1
76. BCL2L1 leads to Cell survival, growth, migration Cell cycle progression Transcription (dashed line)
77. CHUK {P at Thr23}:IKBKB {P at Ser177, P at Ser258, P at Ser181}:IKBKG complex leads to NFKB1 {P at Ser80, P at Ser927, P at Ser932}:RELA {P at Ser536, P at Ser468} complex
78. NFKB1 {P at Ser80, P at Ser927, P at Ser932}:RELA {P at Ser536, P at Ser468} complex leads to Cell survival, growth, migration Cell cycle progression Transcription (dashed line)
79. RAF1 leads to (MAP2K1 {P at Ser222, P at Ser218}, MAP2K2 {P at Ser222, P at Ser226})
80. (MAP2K1 {P at Ser222, P at Ser218}, MAP2K2 {P at Ser222, P at Ser226}) leads to (MAPK1 {P at Thr185, P at Tyr187}, MAPK3 {P at Tyr204, P at Thr202})
81. RASSF5 -- RASSF1
82. RASSF5 is converted to STK4 {P at Thr183}
83. RASSF1 is converted to STK4 {P at Thr183}
84. STK4 {P at Thr183} leads to Apoptosis Cell-cycle arrest (dashed line)
85. STK4 {P at Thr183} -- STK4 {P at Thr183}
86. AFDN leads to Cell-cell junctions (dashed line)

Gene products (183): PLA2G4B, GRIN1, PLAAT3, RRAS, GRIN2A, GRIN2B, HTR7, CSF1R, EGFR, EPHA2, FGFR1, FGFR3, FGFR2, FGFR4, FLT1, FLT3, FLT4, IGF1R, INSR, KDR, KIT, MET, NGFR, NTRK1, NTRK2, PDGFRA, PDGFRB, TEK, CALM1, CALM2, CALM3, CALML3, CALML4, CALML5, CALML6, RASGRF1, RASGRF2, PRKACA, PRKACB, PRKACG, GNB5, GNB1, GNB2, GNB3, GNG3, GNG4, GNG5, GNG7, GNG10, GNG11, GNGT1, GNGT2, GNG13, GNG2, GNG12, GNB4, GNG8, PLCG1, LOC105369213, RASGRP1, RASGRP2, RASGRP3, RASGRP4, ZAP70, LAT, GRB2, SHC1, SHC2, SHC3, SHC4, GAB1, GAB2, PTPN11, SOS1, SOS2, RRAS2, MRAS, HRAS, KRAS, NRAS, NF1, RASA4B, RASA4, RASA3, RASA1, RASA2, RASAL3, RASAL1, SYNGAP1, RASAL2, RASSF1, RASSF5, STK4, TIAM1, RAC1, RAC2, RAC3, PAK4, BUB1B-PAK6, PAK1, PAK2, PAK3, PAK5, RHOA, AKT1, AKT2, AKT3, CHUK, IKBKB, IKBKG, NFKB1, RELA, BAD, BCL2L1, FOXO4, FASLG, AFDN, SHOC2, RAF1, KSR1, KSR2, MAP2K1, MAP2K2, MAPK1, MAPK3, BRAP, ETS1, ETS2, ELK1, PLA2G4E, PLA2G4F, PLA2G2D, PLA2G4D, PLA2G2E, PLA2G2C, PLA2G3, PLA1A, PLA2G1B, PLA2G2A, PLA2G4A, PLA2G5, PLA2G2F, PLA2G12A, PLA2G6, PLA2G10, PLA2G12B, PLA2G4C, JMJD7-PLA2G4B, RAPGEF5, RAP1A, RAP1B, RALGDS, RGL1, RGL2, RALA, RALB, MAPK8, MAPK9, MAPK10, EXOC2, TTBK1, REL, PLD1, PLD2, RALBP1, CDC42, PLCE1, PRKCA, PRKCB, PRKCG, RIN1, ARF6, RAB5A, RAB5B, RAB5C, ABL1, ABL2, PIK3CA, PIK3CB, PIK3CD, PIK3R1, PIK3R2, PIK3R3

Small molecules: GDP (CHEBI:17552), Ca²⁺ (CHEBI:29108), PIP3 (CHEBI:16618), cAMP (CHEBI:17489), DAG (CHEBI:18035), IP3 (CHEBI:16595), GTP (CHEBI:15996)

Diagram labels: Scaffold
References:
- Reuther GW et al. (2000) The Ras branch of small GTPases: Ras family members don't fall far from the tree. Curr Opin Cell Biol. PMID 10712923
- KEGG Ras Signaling Pathway https://www.kegg.jp/dbget-bin/www_bget?pathway+hsa04014. KEGG Pathway hsa04014